MNXR169784: reaction in the MetaNetX namespace

Reaction: AH2 (MNXM1105763) + (5S)-hydroperoxy-(18S)-hydroxy-(6E,8Z,11Z,14Z,16E)-eicosapentaenoate (MNXM38425) = A (MNXM35) + 18S-resolvin E2 (MNXM468440) + H2O (WATER)
Not balanced or not checked.
Compounds:
- AH2 (MNXM1105763; chebi:17499), H4*, charge 0, SMILES [H][*]([H])([H])[H]
- (5S)-hydroperoxy-(18S)-hydroxy-(6E,8Z,11Z,14Z,16E)-eicosapentaenoate (MNXM38425; chebi:132091), C20H29O5, charge -1, SMILES CC[C@H](O)/C=C/C=C\C/C=C\C/C=C\C=C\[C@H](CCCC(=O)[O-])OO
- A (MNXM35; chebi:13193), H4*, charge 0, SMILES [H][*]([H])([H])[H]
- 18S-resolvin E2 (MNXM468440; chebi:136056), C20H29O4, charge -1, SMILES CC[C@H](O)/C=C/C=C\C/C=C\C/C=C\C=C\[C@@H](O)CCCC(=O)[O-]
- H2O (WATER; mnx:WATER), H2O, charge 0, SMILES [H]O[H]

The same reaction in each source database:
- Rhea 52024: (5S)-hydroperoxy-(18S)-hydroxy-(6E,8Z,11Z,14Z,16E)-eicosapentaenoate + AH2 = 18S-resolvin E2 + A + H2O
